Caption: Schematic diagram of the possible mechanisms of action allowing n-3 polyunsaturated fatty acids to act in synergy with 5-fluorouracil on cancer cells. While 5-fluorouracil induces cell cycle arrest and pyrimidine misincorporation into DNA, eicosapentaenoic acid and docosahexaenoic acid hamper inflammation, angiogenesis, and cell migration through competitive inhibition of cyclooxygenase II metabolic pathway and induce DNA damage and cell membrane disruption through their peroxidation products. COX-2, cyclooxygenase II; DHF, dihydrofolate; dTTP, thymidine triphosphate; dUMP, deoxyuridine monophosphate; EGFR, epidermal growth factor receptor; 4-HNE, 4-hydroxynonenal; MDA, malondialdehyde; M1G, pyrimido[1,2-a]purin-10(3H)-one; MTHF, methyltetrahydrofolate; PGE2, prostaglandin E2; THF, tetrahydrofolate; VEGF, vascular endothelial growth factor
Paper: Antitumor Effect of 5-Fluorouracil-Loaded Liposomes Containing n-3 Polyunsaturated Fatty Acids in Two Different Colorectal Cancer Cell Lines. Yves Marc Dupertuis, et al. AAPS PharmSciTech. 2021 Jan;22(1):36. PMC7788038, F5
Pathway figure: Possible mechanisms of action allowing n-3 polyunsaturated fatty acids to act in synergy with 5-fluorouracil on cancer cells
